HNRNPCL1 (heterogeneous nuclear ribonucleoprotein C-like 1)
Signalling relations curated in SPIKE. Organism: Homo sapiens.

- Interacts with: YWHAG (Y2H) [PMID 17145710]